Pathway figure: Isorhamnetin inhibits amplification of influenza A H1N1 virus inflammation mediated by interferon via the RIG-I/JNK pathway
Paper: Isorhamnetin inhibits amplification of influenza A H1N1 virus inflammation mediated by interferon via the RIG-I/JNK pathway. Jing Li, et al. Ann Transl Med. 2021 Aug;9(16):1327. PMC8422108, F9
Possible Homo sapiens genes, matched automatically to the figure's text: CXCL10, CXCL11, CXCL12, CXCL13, CXCL14, CXCL9, PF4, CXCL1, CXCL2, CXCL3, CXCL5, CXCL6, CXCL8, PPBP, IFNB1, IKBKB, MAP2K6, MAPK8, MAPK9, MAPK10, IL6, CRK, MAPK14, MAPK1, AIMP2, GRAP2, AHSA1, POLDIP2, MAPK11, MAPK12, MAPK13, IFN1@, IFNA1, IFNA2, IFNA17, IFNA4, IFNA5, IFNA6, IFNA7, IFNA8, IFNA10, IFNA13, IFNA14, IFNA16, IFNA21

Caption: Diagrammatic sketch showing the mechanism by which isorhamnetin attenuates IAV (H1N1)-induced proinflammatory responses and injury. After infection, influenza virus is recognized by RIG-I, which induces the production of type I IFN, cytokines, and chemokines. The IFN-α and IFN-β act on the IFN receptors (IFNARs) of adjacent cells via autocrine and paracrine activity to activate the MAPK pathway. This pathway is a cascade of protein kinases that is triggered by specific extracellular signals such as type I IFN. Upon extracellular stimulation, MAPKs are activated downstream of sequentially activated protein kinases, MAPK kinase kinase (MKKK) and MAPK kinase (MKK). Subsequently, JNK and p38, 2 MAPK family proteins, become continuously activated (i.e., phosphorylated) by multiple upstream kinases in the MAPK pathway, thus inducing the expression of pro-inflammatory and IFN. Following, IFN interacts with IFNAR in the form of paracrine or autocrine to cause positive feedback, accompanied by excessive release of pro-inflammatory cytokines. The inhibition of RIG-I signaling by isorhamnetin attenuates RIG-I-linked proinflammatory IFN production, which results in a reduction in JNK activation and thus a decrease in the amplification of proinflammatory responses. IAV, influenza A virus; IFN, interferon.
